Rras: innate immunity interactions
Curated in InnateDB. Organism: Mus musculus.

- Ppp2ca interacts with Rras (physical association). pull down, fibroblast, embryonic fibroblast cell line, PMID 17163575; coimmunoprecipitation, fibroblast, embryonic fibroblast cell line, PMID 17163575